# Hyaluronan synthase 3 (gene HAS3, UniProt O00219, HMDBP01708, locus 16q22.1); also called HA synthase 3, Hyaluronate synthase 3, Hyaluronic acid synthase 3

Organism: Homo sapiens
EC: 2.4.1.212
Location: Membrane; Multi-pass membrane protein (Probable)
General function: Involved in transferase activity, transferring hexosyl groups
Specific function: Plays a role in hyaluronan/hyaluronic acid (HA) synthesis.
Domains: Chitin_synth_2 (PF03142)

## Reactions
UDP-alpha-N-acetyl-D-glucosamine + beta-D-glucuronosyl-(1->3)-N-acetyl-beta-D-glucosaminyl-(1->4)-(nascent hyaluronan) = Uridine 5'-diphosphate + N-acetyl-beta-D-glucosaminyl-(1->4)-beta-D-glucuronosyl-(1->3)-N-acetyl-beta-D-glucosaminyl-(1->4)-(nascent hyaluronan) (experimental data)
Uridine diphosphate glucuronic acid + N-acetyl-beta-D-glucosaminyl-(1->4)-beta-D-glucuronosyl-(1->3)-(nascent hyaluronan) = Uridine 5'-diphosphate + beta-D-glucuronosyl-(1->3)-N-acetyl-beta-D-glucosaminyl-(1->4)-beta-D-glucuronosyl-(1->3)-(nascent hyaluronan) (experimental data)

## Associated metabolites
Magnesium; Uridine diphosphate-N-acetylglucosamine; Uridine 5'-diphosphate; Uridine diphosphate glucuronic acid; Hyaluronic acid

## Pathways
hyaluronan biosynthesis

## Gene Ontology
Biological process: small molecule metabolic process; carbohydrate metabolic process; positive regulation of transcription, DNA-dependent; hyaluronan biosynthetic process; positive regulation of hyaluranon cable assembly
Cellular component: integral to plasma membrane; hyaluranon cable
Function: catalytic activity; transferase activity, transferring hexosyl groups; transferase activity, transferring glycosyl groups; transferase activity
Molecular function: hyaluronan synthase activity

## References
PMID 14702039, PMID 9083017